Glycogen
Homo sapiens, Comparative Toxicogenomics Database, MeSH D006003

Interactions in context:
- AGL protein affects the metabolism of Glycogen (PMID 24700805)
- Estradiol promotes the reaction [INS protein results in increased chemical synthesis of Glycogen] (PMID 21632903)
- Glucose inhibits the reaction [INS protein results in increased chemical synthesis of Glycogen] (PMID 15864539)
- INS protein results in increased abundance of Glycogen (PMID 31228551)
- INS protein results in increased chemical synthesis of Glycogen (PMID 15864539, 21632903)
- mono-(2-ethylhexyl)phthalate inhibits the reaction [INS protein results in increased abundance of Glycogen] (PMID 31228551)
- RBP4 protein promotes the reaction [mono-(2-ethylhexyl)phthalate inhibits the reaction [INS protein results in increased abundance of Glycogen]] (PMID 31228551)
- Testosterone promotes the reaction [INS protein results in increased chemical synthesis of Glycogen] (PMID 21632903)
- NR1I3 mRNA results in decreased abundance of Glycogen (PMID 32428594)

Effects on cell and tissue processes:
- [Diethylhexyl Phthalate results in decreased glucose homeostasis] which results in decreased abundance of Glycogen, in Hep G2 Cells (PMID 31228551)
- [mono-(2-ethylhexyl)phthalate results in decreased glucose homeostasis] which results in decreased abundance of Glycogen, in Hep G2 Cells (PMID 31228551)
- RBP4 protein promotes the reaction [[mono-(2-ethylhexyl)phthalate results in decreased glucose homeostasis] which results in decreased abundance of Glycogen], in Hep G2 Cells (PMID 31228551)
- [Endosulfan results in increased glucose metabolic process] which results in decreased abundance of Glycogen, in Hepatocytes, Cell Line, Tumor (PMID 31520823)
- [Tetrachlorodibenzodioxin results in increased glucose metabolic process] which results in decreased abundance of Glycogen, in Hepatocytes, Cell Line, Tumor (PMID 31520823)
- [2,4-Dichlorophenoxyacetic Acid affects glycogen metabolic process] which results in increased abundance of Glycogen, in Hep G2 Cells (PMID 29633193)
- [arsenite affects glycogen metabolic process] which results in decreased abundance of Glycogen, in Hep G2 Cells (PMID 31935557)
- [bisphenol A affects glycogen metabolic process] which results in increased abundance of Glycogen, in Liver, Cell Line (PMID 32623698)
- Fulvestrant inhibits the reaction [[bisphenol A affects glycogen metabolic process] which results in increased abundance of Glycogen], in Liver, Cell Line (PMID 32623698)
- HNF1B protein inhibits the reaction [[bisphenol A affects glycogen metabolic process] which results in increased abundance of Glycogen], in Liver, Cell Line (PMID 32623698)
- [INS protein affects glycogen metabolic process] which results in decreased abundance of Glycogen, in Hep G2 Cells (PMID 33651899)
- [[INS protein co-treated with sodium arsenite] affects glycogen metabolic process] which results in decreased abundance of Glycogen, in Fetus, Hepatocytes, Cell Line (PMID 33743404)
- IRS1 protein affects the reaction [MIR191 mRNA affects the reaction [[[INS protein co-treated with sodium arsenite] affects glycogen metabolic process] which results in decreased abundance of Glycogen]], in Fetus, Hepatocytes, Cell Line (PMID 33743404)
- Metformin inhibits the reaction [[INS protein affects glycogen metabolic process] which results in decreased abundance of Glycogen], in Hep G2 Cells (PMID 33651899)
- MIR191 mRNA affects the reaction [[[INS protein co-treated with sodium arsenite] affects glycogen metabolic process] which results in decreased abundance of Glycogen], in Fetus, Hepatocytes, Cell Line (PMID 33743404)
- PPARB protein affects the reaction [[2,4-Dichlorophenoxyacetic Acid affects glycogen metabolic process] which results in increased abundance of Glycogen], in Hep G2 Cells (PMID 29633193)
- PPARG protein affects the reaction [[bisphenol A affects glycogen metabolic process] which results in increased abundance of Glycogen], in Liver, Cell Line (PMID 32623698)
- PPARG protein affects the reaction [Fulvestrant inhibits the reaction [[bisphenol A affects glycogen metabolic process] which results in increased abundance of Glycogen]], in Liver, Cell Line (PMID 32623698)
- Vanillic Acid inhibits the reaction [[INS protein affects glycogen metabolic process] which results in decreased abundance of Glycogen], in Hep G2 Cells (PMID 33651899)
- [[LAMA5 protein binds to LAMB1 protein binds to LAMC1 protein] which results in increased positive regulation of hepatocyte differentiation] which results in increased abundance of Glycogen, in Pluripotent Stem Cells (PMID 27372423)
- [[LAMA5 protein binds to LAMB2 protein binds to LAMC1 protein] which results in increased positive regulation of hepatocyte differentiation] which results in increased abundance of Glycogen, in Pluripotent Stem Cells (PMID 27372423)
